Sucrose (part 1 of 2)
Mus musculus, Comparative Toxicogenomics Database, MeSH D013395

Sucrose results in increased expression of mRNA:
- Il6, Mcl1, Nfkbia, Nos2 (PMID 27920257)
- Acaca, Fasn, Mlxip (PMID 33930463)
- Ang, Rnh1 (PMID 23086926)

Sucrose affects the localization of protein:
- Mlxip, Rela (PMID 33930463)
- Gapdh (PMID 27920257)

Sucrose results in increased activity of protein:
- Casp3, Rac1 (PMID 15975986)

Sucrose results in increased phosphorylation of protein:
- Eif2ak2, Rela (PMID 27920257)

Sucrose results in increased expression of protein:
- Nos2 (PMID 27920257)

Sucrose results in decreased localization of protein:
- Slc2a4 (PMID 18806091)

Sucrose results in decreased expression of mRNA:
- Sri (PMID 33930463)

Sucrose results in decreased expression of protein:
- Sri (PMID 33930463)

Interactions in context:
- [lard co-treated with Cholesterol co-treated with Sucrose co-treated with Atrazine] results in increased expression of ACACA mRNA (PMID 24440342)
- [lard co-treated with Cholesterol co-treated with Sucrose co-treated with Ethinyl Estradiol] results in increased expression of ACACA mRNA (PMID 24440342)
- Atrazine promotes the reaction [[lard co-treated with Cholesterol co-treated with Sucrose] results in increased expression of ACADM mRNA] (PMID 24440342)
- [bisphenol A co-treated with Tetrachlorodibenzodioxin co-treated with 2,4,5,2',4',5'-hexachlorobiphenyl co-treated with Diethylhexyl Phthalate] affects the reaction [[Dietary Fats co-treated with Sucrose] affects the expression of ACADM mRNA] (PMID 25909471)
- [Dietary Fats co-treated with Sucrose] affects the expression of ACADM mRNA (PMID 25909471)
- [lard co-treated with Cholesterol co-treated with Sucrose] results in increased expression of ACADM mRNA (PMID 24440342)
- [lard co-treated with Cholesterol co-treated with Sucrose co-treated with Atrazine] results in increased expression of ACLY mRNA (PMID 24440342)
- [lard co-treated with Cholesterol co-treated with Sucrose co-treated with Ethinyl Estradiol] results in increased expression of ACLY mRNA (PMID 24440342)
- Atrazine promotes the reaction [[lard co-treated with Cholesterol co-treated with Sucrose] results in increased expression of ACOX1 mRNA] (PMID 24440342)
- [bisphenol A co-treated with Tetrachlorodibenzodioxin co-treated with 2,4,5,2',4',5'-hexachlorobiphenyl co-treated with Diethylhexyl Phthalate] affects the reaction [[Dietary Fats co-treated with Sucrose] affects the expression of ACOX1 mRNA] (PMID 25909471)
- cypermethrin promotes the reaction [[lard co-treated with Cholesterol co-treated with Sucrose] results in increased expression of ACOX1 mRNA] (PMID 24440342)
- [Dietary Fats co-treated with Sucrose] affects the expression of ACOX1 mRNA (PMID 25909471)
- Ethinyl Estradiol promotes the reaction [[lard co-treated with Cholesterol co-treated with Sucrose] results in increased expression of ACOX1 mRNA] (PMID 24440342)
- [lard co-treated with Cholesterol co-treated with Sucrose] results in increased expression of ACOX1 mRNA (PMID 24440342)
- [bisphenol A co-treated with Tetrachlorodibenzodioxin co-treated with 2,4,5,2',4',5'-hexachlorobiphenyl co-treated with Diethylhexyl Phthalate] affects the reaction [[Dietary Fats co-treated with Sucrose] affects the expression of AHR mRNA] (PMID 25909471)
- [Dietary Fats co-treated with Sucrose] affects the expression of AHR mRNA (PMID 25909471)
- [Cadmium co-treated with Sucrose] affects the activity of ALAD protein (PMID 15454309)
- [2,4-Dichlorophenoxyacetic Acid co-treated with Glyphosate co-treated with lard co-treated with Cholesterol co-treated with Glucose co-treated with Sucrose co-treated with Fructose] results in decreased expression of AR protein (PMID 37615203)
- [Sucrose co-treated with Dietary Fats co-treated with 2,4-Dichlorophenoxyacetic Acid] results in increased expression of AR mRNA (PMID 37516258)
- 2,4-Dichlorophenoxyacetic Acid inhibits the reaction [[Sucrose co-treated with Dietary Fats] results in increased expression of CASP3 mRNA] (PMID 37516258)
- EIF2AK2 protein affects the reaction [Sucrose results in increased activity of and results in increased cleavage of CASP3 protein] (PMID 27920257)
- EIF2AK2 protein affects the reaction [Sucrose results in increased cleavage of CASP3 protein] (PMID 27920257)
- GW 506033X inhibits the reaction [Sucrose results in increased activity of CASP3 protein] (PMID 27920257)
- [Sucrose co-treated with Dietary Fats] results in increased expression of CASP3 mRNA (PMID 37516258)
- Sucrose results in increased activity of and results in increased cleavage of CASP3 protein (PMID 27920257)
- 2,4-Dichlorophenoxyacetic Acid inhibits the reaction [[Sucrose co-treated with Dietary Fats] results in increased expression of CAT mRNA] (PMID 37516258)
- [Sucrose co-treated with Dietary Fats] results in increased expression of CAT mRNA (PMID 37516258)
- [Sucrose co-treated with Palmitates] results in increased expression of CCL2 mRNA (PMID 26895660)
- [bisphenol A co-treated with Tetrachlorodibenzodioxin co-treated with 2,4,5,2',4',5'-hexachlorobiphenyl co-treated with Diethylhexyl Phthalate] affects the reaction [[Dietary Fats co-treated with Sucrose] affects the expression of CCL5 mRNA] (PMID 25909471)
- [Dietary Fats co-treated with Sucrose] affects the expression of CCL5 mRNA (PMID 25909471)
- Atrazine promotes the reaction [[lard co-treated with Cholesterol co-treated with Sucrose] results in increased expression of CPT1A mRNA] (PMID 24440342)
- [bisphenol A co-treated with Tetrachlorodibenzodioxin co-treated with 2,4,5,2',4',5'-hexachlorobiphenyl co-treated with Diethylhexyl Phthalate] affects the reaction [[Dietary Fats co-treated with Sucrose] affects the expression of CPT1A mRNA] (PMID 25909471)
- cypermethrin promotes the reaction [[lard co-treated with Cholesterol co-treated with Sucrose] results in increased expression of CPT1A mRNA] (PMID 24440342)
- [Dietary Fats co-treated with Sucrose] affects the expression of CPT1A mRNA (PMID 25909471)
- Ethinyl Estradiol promotes the reaction [[lard co-treated with Cholesterol co-treated with Sucrose] results in increased expression of CPT1A mRNA] (PMID 24440342)
- [lard co-treated with Cholesterol co-treated with Sucrose] results in increased expression of CPT1A mRNA (PMID 24440342)
- [Sucrose co-treated with Oleic Acid] results in increased expression of CPT1A mRNA (PMID 26895660)
- [Sucrose co-treated with Palmitates] results in increased expression of CPT1A mRNA (PMID 26895660)
- [lard co-treated with Cholesterol co-treated with Sucrose] results in increased expression of CS mRNA (PMID 24440342)
- [lard co-treated with Cholesterol co-treated with Sucrose co-treated with cypermethrin] results in increased expression of DGAT1 mRNA (PMID 24440342)
- [lard co-treated with Cholesterol co-treated with Sucrose co-treated with Ethinyl Estradiol] results in increased expression of DGAT1 mRNA (PMID 24440342)
- Atrazine promotes the reaction [[lard co-treated with Cholesterol co-treated with Sucrose] results in increased expression of DGAT2 mRNA] (PMID 24440342)
- Ethinyl Estradiol promotes the reaction [[lard co-treated with Cholesterol co-treated with Sucrose] results in increased expression of DGAT2 mRNA] (PMID 24440342)
- [lard co-treated with Cholesterol co-treated with Sucrose] results in increased expression of DGAT2 mRNA (PMID 24440342)
- 2,4-Dichlorophenoxyacetic Acid inhibits the reaction [[Sucrose co-treated with Dietary Fats] results in increased expression of DICER1 mRNA] (PMID 37516258)
- [Sucrose co-treated with Dietary Fats] results in increased expression of DICER1 mRNA (PMID 37516258)
- 2,4-Dichlorophenoxyacetic Acid inhibits the reaction [[Sucrose co-treated with Dietary Fats] results in increased expression of DNMT1 mRNA] (PMID 37516258)
- [Sucrose co-treated with Dietary Fats] results in increased expression of DNMT1 mRNA (PMID 37516258)
- 2,4-Dichlorophenoxyacetic Acid inhibits the reaction [[Sucrose co-treated with Dietary Fats] results in increased expression of DROSHA mRNA] (PMID 37516258)
- [Sucrose co-treated with Dietary Fats] results in increased expression of DROSHA mRNA (PMID 37516258)
- EIF2AK2 protein affects the reaction [Sucrose results in increased expression of IL6 mRNA] (PMID 27920257)
- EIF2AK2 protein affects the reaction [Sucrose results in increased expression of NOS2 mRNA] (PMID 27920257)
- EIF2AK2 protein affects the reaction [Sucrose results in increased phosphorylation of RELA protein] (PMID 27920257)
- GW 506033X inhibits the reaction [Sucrose results in increased phosphorylation of EIF2AK2 protein] (PMID 27920257)
- [bisphenol A co-treated with Tetrachlorodibenzodioxin co-treated with 2,4,5,2',4',5'-hexachlorobiphenyl co-treated with Diethylhexyl Phthalate] affects the reaction [[Dietary Fats co-treated with Sucrose] affects the expression of ESR1 protein] (PMID 25909471)
- [Dietary Fats co-treated with Sucrose] affects the expression of ESR1 protein (PMID 25909471)
- [Sucrose co-treated with Oleic Acid] results in increased expression of FASN mRNA (PMID 26895660)
- [Sucrose co-treated with Palmitates] results in increased expression of FASN mRNA (PMID 26895660)
- GW 506033X inhibits the reaction [Sucrose affects the localization of GAPDH protein] (PMID 27920257)
- GNAT3 protein affects the susceptibility to Sucrose (PMID 16740645)
- [lard co-treated with Cholesterol co-treated with Sucrose co-treated with Atrazine] results in increased expression of GPAM mRNA (PMID 24440342)
- [lard co-treated with Cholesterol co-treated with Sucrose co-treated with Ethinyl Estradiol] results in increased expression of GPAM mRNA (PMID 24440342)
- 2,4-Dichlorophenoxyacetic Acid inhibits the reaction [[Sucrose co-treated with Dietary Fats] results in increased expression of GSR mRNA] (PMID 37516258)
- [Sucrose co-treated with Dietary Fats] results in increased expression of GSR mRNA (PMID 37516258)
- [bisphenol A co-treated with Tetrachlorodibenzodioxin co-treated with 2,4,5,2',4',5'-hexachlorobiphenyl co-treated with Diethylhexyl Phthalate] affects the reaction [[Dietary Fats co-treated with Sucrose] affects the expression of HSL mRNA] (PMID 25909471)
- [Dietary Fats co-treated with Sucrose] affects the expression of HSL mRNA (PMID 25909471)
- IKBKE protein affects the reaction [Sucrose results in increased expression of NOS2 protein] (PMID 27920257)
- 2,4-Dichlorophenoxyacetic Acid inhibits the reaction [[Sucrose co-treated with Dietary Fats] results in increased expression of IL10 mRNA] (PMID 37516258)
- [Sucrose co-treated with Dietary Fats] results in increased expression of IL10 mRNA (PMID 37516258)
- [bisphenol A co-treated with Tetrachlorodibenzodioxin co-treated with 2,4,5,2',4',5'-hexachlorobiphenyl co-treated with Diethylhexyl Phthalate] affects the reaction [[Dietary Fats co-treated with Sucrose] affects the expression of IL1B mRNA] (PMID 25909471)
- [Dietary Fats co-treated with Sucrose] affects the expression of IL1B mRNA (PMID 25909471)
- 2,4-Dichlorophenoxyacetic Acid inhibits the reaction [[Sucrose co-treated with Dietary Fats] results in increased expression of IL6 mRNA] (PMID 37516258)
- RELA protein affects the reaction [Sucrose results in increased expression of IL6 mRNA] (PMID 27920257)
- [Sucrose co-treated with Dietary Fats] results in increased expression of IL6 mRNA (PMID 37516258)
- [Dietary Fats co-treated with Sucrose] results in increased expression of INS1 protein (PMID 25909471)
- LEPR affects the abundance of Sucrose (PMID 20567778)
- Sucrose results in decreased phosphorylation of and results in decreased activity of MAPK1 protein (PMID 15975986)
- Sucrose results in increased phosphorylation of and results in increased activity of MAPK14 protein (PMID 15975986)
- Sucrose results in decreased phosphorylation of and results in decreased activity of MAPK3 protein (PMID 15975986)
- RELA protein affects the reaction [Sucrose results in increased expression of MCL1 mRNA] (PMID 27920257)
- 2,4-Dichlorophenoxyacetic Acid inhibits the reaction [[Sucrose co-treated with Dietary Fats] results in increased expression of MKI67 mRNA] (PMID 37516258)
- [Sucrose co-treated with Dietary Fats] results in increased expression of MKI67 mRNA (PMID 37516258)
- pyrrolidine dithiocarbamic acid inhibits the reaction [Sucrose affects the localization of MLXIP protein] (PMID 33930463)
- Atrazine promotes the reaction [[lard co-treated with Cholesterol co-treated with Sucrose] results in increased expression of MLXIPL mRNA] (PMID 24440342)
- [lard co-treated with Cholesterol co-treated with Sucrose] results in increased expression of MLXIPL mRNA (PMID 24440342)
- RELA protein affects the reaction [Sucrose results in increased expression of NFKBIA mRNA] (PMID 27920257)
- Sucrose results in decreased expression of and results in increased phosphorylation of NFKBIA protein (PMID 27920257)
- GW 506033X inhibits the reaction [Sucrose results in increased expression of NOS2 mRNA] (PMID 27920257)
- RELA protein affects the reaction [Sucrose results in increased expression of NOS2 mRNA] (PMID 27920257)
- [bisphenol A co-treated with Tetrachlorodibenzodioxin co-treated with 2,4,5,2',4',5'-hexachlorobiphenyl co-treated with Diethylhexyl Phthalate] affects the reaction [[Dietary Fats co-treated with Sucrose] affects the expression of NR1I2 mRNA] (PMID 25909471)
- [Dietary Fats co-treated with Sucrose] affects the expression of NR1I2 mRNA (PMID 25909471)
- [2,4-Dichlorophenoxyacetic Acid co-treated with Glyphosate] promotes the reaction [[lard co-treated with Cholesterol co-treated with Glucose co-treated with Sucrose co-treated with Fructose] results in decreased expression of PCNA protein] (PMID 37615203)
- [2,4-Dichlorophenoxyacetic Acid co-treated with lard co-treated with Cholesterol co-treated with Glucose co-treated with Sucrose co-treated with Fructose] results in decreased expression of PCNA protein (PMID 37615203)
- [Glyphosate co-treated with lard co-treated with Cholesterol co-treated with Glucose co-treated with Sucrose co-treated with Fructose] results in decreased expression of PCNA protein (PMID 37615203)
- [lard co-treated with Cholesterol co-treated with Glucose co-treated with Sucrose co-treated with Fructose] results in decreased expression of PCNA protein (PMID 37615203)
- [lard co-treated with Cholesterol co-treated with Sucrose co-treated with Atrazine] results in increased expression of PKLR mRNA (PMID 24440342)
- [lard co-treated with Cholesterol co-treated with Sucrose co-treated with cypermethrin] results in increased expression of PKLR mRNA (PMID 24440342)
- [lard co-treated with Cholesterol co-treated with Sucrose co-treated with Ethinyl Estradiol] results in increased expression of PKLR mRNA (PMID 24440342)
- Atrazine promotes the reaction [[lard co-treated with Cholesterol co-treated with Sucrose] results in increased expression of PPARA mRNA] (PMID 24440342)
- [bisphenol A co-treated with Tetrachlorodibenzodioxin co-treated with 2,4,5,2',4',5'-hexachlorobiphenyl co-treated with Diethylhexyl Phthalate] affects the reaction [[Dietary Fats co-treated with Sucrose] affects the expression of PPARA mRNA] (PMID 25909471)
- cypermethrin promotes the reaction [[lard co-treated with Cholesterol co-treated with Sucrose] results in increased expression of PPARA mRNA] (PMID 24440342)
- [Dietary Fats co-treated with Sucrose] affects the expression of PPARA mRNA (PMID 25909471)
- Ethinyl Estradiol promotes the reaction [[lard co-treated with Cholesterol co-treated with Sucrose] results in increased expression of PPARA mRNA] (PMID 24440342)
- [lard co-treated with Cholesterol co-treated with Sucrose] results in increased expression of PPARA mRNA (PMID 24440342)
- Atrazine promotes the reaction [[lard co-treated with Cholesterol co-treated with Sucrose] results in increased expression of PPARG mRNA] (PMID 24440342)
